# osomolarity two-component system, sensor histidine kinase SLN1
KEGG ortholog K11231
Symbol: SLN1
EC: 2.7.13.3

## Pathways
Two-component system (map02020)
MAPK signaling pathway - yeast (map04011)
Mitophagy - yeast (map04139)

## Functional classification
KEGG Orthology (KO) > Brite Hierarchies > Protein families: metabolism > Protein kinases
KEGG Orthology (KO) > Brite Hierarchies > Protein families: signaling and cellular processes > Two-component system
Enzymes > 2. Transferases > 2.7  Transferring phosphorus-containing groups > 2.7.13  Protein-histidine kinases > 2.7.13.3  histidine kinase
Protein kinases > Histidine kinases > Other
Two-component system > Other families > SLN1-YPD1-SSK1/SKN7 (osmosensing)

## Genes in model organisms
Saccharomyces cerevisiae (budding yeast): SLN1

## Cross-references
COG: COG0642 COG0784
GO: 0000155 0005034

## References
Maeda T et al. A two-component system that regulates an osmosensing MAP kinase cascade in yeast. Nature 369:242-5 (1994) PMID:8183345 [S.cerevisiae]
Li S et al. The yeast histidine protein kinase, Sln1p, mediates phosphotransfer to two response regulators, Ssk1p and Skn7p. EMBO J 17:6952-62 (1998) PMID:9843501
Raitt DC et al. The Skn7 response regulator of Saccharomyces cerevisiae interacts with Hsf1 in vivo and is required for the induction of heat shock genes by oxidative stress. Mol Biol Cell 11:2335-47 (2000) doi:10.1091/mbc.11.7.2335
Janiak-Spens F et al. Novel role for an HPt domain in stabilizing the phosphorylated state of a response regulator domain. J Bacteriol 182:6673-8 (2000) doi:10.1128/JB.182.23.6673-6678.2000
